A compound

## Properties
  Formula: C15H20O3
  Exact mass: 248.1412
  Mol weight: 248.32

## Classification
  Phytochemical compounds > Terpenoids > Sesquiterpenoids (C15) > Guaianolide

Name of this compound: Artabsin
KEGG compound C09301

## Cross-references
  CAS: 24399-20-0
  PubChem: 11492
  KNApSAcK: C00000173
  NIKKAJI: J16.726F
